Hydroperoxyl radical
KEGG compound C21641
Also called: Perhydroxyl radical

[Properties]
Formula: HO2
Exact mass: 32.9977
Mol weight: 33.01

[Pathways]
Pathways in cancer (map05200)
Hepatocellular carcinoma (map05225)

[Networks]
KEAP1-NRF2 signaling (cancer) (nt06226)
Hepatocellular carcinoma (nt06263)
Parkinson disease (nt06463)

[Cross-references]
CAS: 3170-83-0
PubChem: 346930780
